Type: chemical
Organism: Homo sapiens

Targets:
[this chemical] up-regulates the activity of HTR1A by chemical activation. PMID 8935801, PMID 9760039
[this chemical] up-regulates the activity of HTR1B by chemical activation. PMID 8935801
[this chemical] up-regulates the activity of HTR1D by chemical activation. PMID 8935801
[this chemical] up-regulates the activity of HTR1E by chemical activation. PMID 8935801
[this chemical] down-regulates the activity of HRH1 by chemical inhibition. PMID 8935801
[this chemical] down-regulates the activity of HTR2A by chemical inhibition. PMID 8935801

Regulator: ziprasidone
Identifier: CHEBI:10119